MNXR144595: 5-Hydroxykynurenine:2-oxoglutarate aminotransferase

Reaction: 2-oxoglutarate + 5-hydroxy-L-kynurenine = 4-(2-Amino-5-hydroxyphenyl)-2,4-dioxobutanoate + Amino acid
Not balanced or not checked.
EC numbers: 2.6.1.27 (tryptophan transaminase)

The same reaction in each source database:
- ModelSEED rxn06810 (5-Hydroxykynurenine:2-oxoglutarate aminotransferase): 2-Oxoglutarate + 5-Hydroxykynurenine = 4-(2-Amino-5-hydroxyphenyl)-2,4-dioxobutanoate + Amino acid
